Curated chemical-gene interactions, Comparative Toxicogenomics Database
Organism: Rattus norvegicus

The compound affects the localization of protein:
- Rhoa, Rock2 (PMID 12960549)

The compound results in increased activity of protein:
- Plcb1 (PMID 15998294)

The compound results in increased phosphorylation of protein:
- Ppp1r12a (PMID 29660437)

Interactions in context:
- [Escin affects the susceptibility to the compound] which results in increased phosphorylation of MYL9 protein (PMID 29660437)
- Glycodeoxycholic Acid inhibits the reaction [[Escin affects the susceptibility to the compound] which results in increased phosphorylation of MYL9 protein] (PMID 29660437)
- Y 27632 inhibits the reaction [[Escin affects the susceptibility to the compound] which results in increased phosphorylation of MYL9 protein] (PMID 29660437)
- [3,4-dihydroxyphenylglycol co-treated with the compound] results in increased activity of PLCB1 protein (PMID 15998294)
- Caffeine inhibits the reaction [[3,4-dihydroxyphenylglycol co-treated with the compound] results in increased activity of PLCB1 protein] (PMID 15998294)
- Caffeine inhibits the reaction [the compound results in increased activity of PLCB1 protein] (PMID 15998294)
- Theophylline inhibits the reaction [[3,4-dihydroxyphenylglycol co-treated with the compound] results in increased activity of PLCB1 protein] (PMID 15998294)
- Theophylline inhibits the reaction [the compound results in increased activity of PLCB1 protein] (PMID 15998294)
- the compound inhibits the reaction [15-Hydroxy-11 alpha,9 alpha-(epoxymethano)prosta-5,13-dienoic Acid results in increased phosphorylation of PPP1R12A protein] (PMID 29660437)
- [Escin affects the susceptibility to the compound] which results in increased localization of RHOA protein (PMID 29660437)
- Glycodeoxycholic Acid inhibits the reaction [[Escin affects the susceptibility to the compound] which results in increased localization of RHOA protein] (PMID 29660437)
- Sevoflurane inhibits the reaction [the compound affects the localization of RHOA protein] (PMID 12960549)
- Sevoflurane inhibits the reaction [the compound affects the localization of ROCK2 protein] (PMID 12960549)

Effects on cell and tissue processes:
- diphenyleneiodonium inhibits the reaction [Glucose inhibits the reaction [the compound inhibits the reaction [Colforsin results in increased activation of adenylate cyclase activity]]], in Embryo, Mammalian, Aorta, Thoracic, Muscle, Smooth, Vascular, Cell Line (PMID 18441196)
- diphenyleneiodonium inhibits the reaction [Glucose promotes the reaction [the compound results in increased activation of adenylate cyclase activity]], in Embryo, Mammalian, Aorta, Thoracic, Muscle, Smooth, Vascular, Cell Line (PMID 18441196)
- Glucose inhibits the reaction [the compound inhibits the reaction [Colforsin results in increased activation of adenylate cyclase activity]], in Embryo, Mammalian, Aorta, Thoracic, Muscle, Smooth, Vascular, Cell Line (PMID 18441196)
- Glucose promotes the reaction [the compound results in increased activation of adenylate cyclase activity], in Embryo, Mammalian, Aorta, Thoracic, Muscle, Smooth, Vascular, Cell Line (PMID 18441196)
- the compound inhibits the reaction [Colforsin results in increased activation of adenylate cyclase activity], in Embryo, Mammalian, Aorta, Thoracic, Muscle, Smooth, Vascular, Cell Line (PMID 18441196, 19252090)
- the compound results in increased activation of adenylate cyclase activity, in Heart Ventricles (PMID 8763401)
- the compound results in increased activation of adenylate cyclase activity, in Embryo, Mammalian, Aorta, Thoracic, Muscle, Smooth, Vascular, Cell Line (PMID 18441196)
- S-Nitroso-N-Acetylpenicillamine inhibits the reaction [the compound inhibits the reaction [Colforsin results in increased activation of adenylate cyclase activity]], in Embryo, Mammalian, Aorta, Thoracic, Muscle, Smooth, Vascular, Cell Line (PMID 19252090)
- the compound inhibits the reaction [Colforsin results in increased adenylate cyclase-activating G protein-coupled receptor signaling pathway], in Embryo, Mammalian, Muscle, Smooth, Vascular, Cell Line (PMID 16962941)
- the compound inhibits the reaction [Colforsin results in increased adenylate cyclase-activating G protein-coupled receptor signaling pathway], in Aorta, Thoracic, Muscle, Smooth, Vascular, Cells, Cultured (PMID 18055527)
- the compound results in increased adenylate cyclase-activating G protein-coupled receptor signaling pathway, in Embryo, Mammalian, Muscle, Smooth, Vascular, Cell Line (PMID 16962941)
- the compound results in increased adenylate cyclase-activating G protein-coupled receptor signaling pathway, in Aorta, Thoracic, Muscle, Smooth, Vascular, Cells, Cultured (PMID 18055527)
- Peroxynitrous Acid inhibits the reaction [the compound inhibits the reaction [Colforsin results in increased adenylate cyclase-activating G protein-coupled receptor signaling pathway]], in Aorta, Thoracic, Muscle, Smooth, Vascular, Cells, Cultured (PMID 18055527)
- Peroxynitrous Acid promotes the reaction [the compound results in increased adenylate cyclase-activating G protein-coupled receptor signaling pathway], in Aorta, Thoracic, Muscle, Smooth, Vascular, Cells, Cultured (PMID 18055527)
- S-Nitroso-N-Acetylpenicillamine inhibits the reaction [the compound inhibits the reaction [Colforsin results in increased adenylate cyclase-activating G protein-coupled receptor signaling pathway]], in Embryo, Mammalian, Muscle, Smooth, Vascular, Cell Line (PMID 16962941)
- S-Nitroso-N-Acetylpenicillamine promotes the reaction [the compound results in increased adenylate cyclase-activating G protein-coupled receptor signaling pathway], in Embryo, Mammalian, Muscle, Smooth, Vascular, Cell Line (PMID 16962941)
- the compound results in increased vasoconstriction, in Aorta (PMID 12960549)
- Sevoflurane inhibits the reaction [the compound results in increased vasoconstriction], in Aorta (PMID 12960549)
- Y 27632 inhibits the reaction [the compound results in increased vasoconstriction], in Aorta (PMID 12960549)

Compound: Guanosine 5'-O-(3-Thiotriphosphate) (MeSH D016244)
